PIXY321 fusion protein, recombinant
Homo sapiens, Comparative Toxicogenomics Database, MeSH C078524

PIXY321 fusion protein, recombinant results in decreased expression of mRNA:
- BCL2 (PMID 1450413)

PIXY321 fusion protein, recombinant results in increased expression of mRNA:
- JUN (PMID 1450413)

Effects on cell and tissue processes:
- PIXY321 fusion protein, recombinant promotes the reaction [Cytarabine results in increased apoptotic DNA fragmentation], in HL-60 Cells (PMID 1450413)
- PIXY321 fusion protein, recombinant promotes the reaction [Cytarabine results in decreased cell population proliferation], in HL-60 Cells (PMID 1450413)
